Disease: Enhanced S-cone syndrome
KEGG disease H02075
Category: Nervous system disease

Enhanced S-cone syndrome (ESCS) is a rare autosomal recessive retinal dystrophy that results in an increased function of the short wavelength-sensitive (S) cones. It is characterized by night blindness, cystoid maculopathy and degenerative changes of the vascular arcades. Mutations in the NR2E3 gene, which encodes a photoreceptor cell-specific nuclear receptor, cause this disease.

## Genes
- NR2E3 (nuclear receptor subfamily 2 group E member 3)

## Parent group
- Vitreoretinal degeneration

## Classification
- Human diseases in ICD-11 classification > 09 Diseases of the visual system > Disorders of the eyeball posterior segment > Disorders of the retina > 9B70  Inherited retinal dystrophies

## Cross-references
- ICD-11: 9B70
- MeSH: C564835
- OMIM: 268100

## References
- Bernal S et al. Analysis of the involvement of the NR2E3 gene in autosomal recessive retinal dystrophies. Clin Genet 73:360-6 (2008) doi:10.1111/j.1399-0004.2008.00963.x
- Nakamura Y et al. Enhanced S-cone syndrome in a Japanese family with a nonsense NR2E3 mutation (Q350X). Acta Ophthalmol Scand 82:616-22 (2004) doi:10.1111/j.1600-0420.2004.00328.x
